Developmental Cell Lineages

Organism: Homo sapiens
Source: Reactome R-HSA-9734767

Part of: Developmental Biology
Child pathways:
- Developmental Cell Lineages of the Integumentary System
- Developmental Cell Lineages of the Exocrine Pancreas

Our bodies are built of >30 trillion cells specialized to fulfill diverse roles within our tissues, organs, and organ systems. All these cells originate from a single cell, a zygote formed at conception. From zygote to fetus, and throughout childhood, adolescence, and adulthood, cells divide and commit to different fates in order for the organism to develop, sustain and regenerate. The series of steps that lead from an undifferentiated progenitor cell, such as a stem cell, to one of its several possible specialized descendants constitutes a cell lineage path (Burgess et al. 2018). Cell lineage paths are organized by organ systems. Each cell lineage path cross-references a Gene Ontology (GO) biological process (The Gene Ontology Consortium 2019), and consists of a series of causally connected cell development steps. Cell development steps describe the transition between cell states during development or differentiation and are characterized by regulators (molecules promoting or inhibiting the step) and, when established, “required input components” (cell state biomarkers required for the action of regulators). Each cell state is characterized by a cell type defined in Cell Ontology (Sarntivijai et al. 2014; Osumi-Sutherland 2017), anatomical location from UBERON (Haendel et al. 2014), and a unique combination of protein and/or RNA markers with references, when available, to CellMarker (Hu et al. 2023) and PanglaoDB (Franzen et al. 2019). For a more detailed data model description, please refer to Milacic et al. 2024. Recent technological advances have allowed researchers to harvest high-throughput omics data from single cells of multicellular organisms and use it to track and manipulate cell fates (Burgess 2018; Saelens et al. 2019). This opens the door to the possibility of deciphering cell lineage paths at single-cell resolution, a critical requirement for the advancement of regenerative medicine and cancer medicine.
The cell lineage path “Differentiation of keratinocytes in interfollicular epidermis in mammalian skin” describes the differentiation of keratinocytes from stem cells to corneocytes in the interfollicular epidermis, the skin surface layer in between the adnexa (hair follicles, sweat glands, and sebaceous glands).
PMID: 30936559, 37941124, 30395331, 29322914, 36300619, 30951143, 25009735, 29713013, 25852852

Genes (sub-pathways included) (21): AREG, EGF, FGF10, FGF2, FGF4, FGF7, FN1, LAMA1, LAMA2, LAMA3, LAMA4, LAMA5, LAMB1, LAMB2, LAMB3, LAMC1, LAMC2, LAMC3, PRL, TGFA, VTN